Organism: Homo sapiens
Source: iPTMnet

Substrates (phosphorylation sites) (3):
- MAPT (microtubule associated protein tau): S554 (UniProt); S579 (UniProt); S602 (UniProt); S622 (UniProt); S669 (UniProt); PMID 16443603, 15546861, 8999860, 7706316
- PYGL (glycogen phosphorylase L): S15 (UniProt); PMID 10949035
- PYGM (glycogen phosphorylase, muscle associated): S15 (UniProt); PMID 1150650

Enzyme: PHK
